Simplified metabolic pathway used in calculations
13C Isotope Labelling to Follow the Flux of Photorespiratory Intermediates. Cyril Abadie, et al. Plants (Basel). 2021 Mar;10(3):427. PMC7996249, F2

Simplified metabolic pathway used in calculations. In this paper, the objective is to estimate the flux of molecules escaping the photorespiratory recycling—that is, ε values (εGly, εSer and εGat). The oxygenation rate is denoted as vo. Glycine, serine and glycerate are subdivided into two pools—one metabolically active pool of constant size, and a slow “inactive” pool of increasing size (due to build-up). Since the leaf pool of glyoxylate is very small (undetectable by 13C NMR), it is assumed that it does not accumulate and is turned over rapidly so that its 13C enrichment is 100%. HP, hydroxypyruvate; PGA, glycerate 3-phosphate.
